An enzyme class
Reactions measured:
- beta-D-Fructose 6-phosphate + ATP <-> ADP + D-Fructose 2,6-bisphosphate
- ATP + D-Fructose 6-phosphate <-> ADP + D-Fructose 2,6-bisphosphate
- beta-D-Fructose 6-phosphate + ATP <-> ADP + beta-D-Fructose 2,6-bisphosphate
- ATP + D-Psicose 6-phosphate <-> ADP + D-Psicose 2,6-bisphosphate
- ATP + L-Sorbose 6-phosphate <-> ADP + L-Sorbose 2,6-bisphosphate
- ATP + D-Tagatose 6-phosphate <-> ADP + D-Tagatose 2,6-bisphosphate
- ATP + D-Fructose 6-phosphate <-> ADP + beta-D-Fructose 2,6-bisphosphate
- D-Fructose 6-phosphate + 2'(3')-O-(N-Methylanthraniloyl)-ATP <-> D-Fructose 2,6-bisphosphate + 2'(3')-O-(N-Methylanthraniloyl)-ADP
- ATP + Fructose 6-phosphate <-> ADP + Fructose 1,6-bisphosphate

EC 2.7.1.105, 6-phosphofructo-2-kinase (SABIO-RK enzyme)
Other names: ATP:beta-D-fructose-6-phosphate 2-phosphotransferase; phosphofructokinase 2; 6-phosphofructose 2-kinase; 6-phosphofructo-2-kinase (phosphorylating); fructose 6-phosphate 2-kinase; ATP:D-fructose-6-phosphate 2-phosphotransferase
Class: Transferases > Transferring phosphorous-containing groups > Phosphotransferases with an alcohol group as acceptor